lactoylglutathione lyase (GLO1, UniProt P50107)

Organism: Saccharomyces cerevisiae S288C
EC: 4.4.1.5

Function:
Catalyzes the conversion of hemimercaptal, formed from methylglyoxal and glutathione, to S-lactoylglutathione.

Reactions catalysed:
Glutathione + Pyruvaldehyde <=> S-Lactoylglutathione